Receptor: Procr+F2r
Organism: Mus musculus

Ligands in cell-cell communication lists:
1. Proc (Vitamin K-dependent protein C): listed by CellChatDB v2; PROCR signalling; secreted signaling; PMID 29217770